Mapping Molecular Networks within Clitoria ternatea Linn. against LPS-Induced Neuroinflammation in Microglial Cells, with Molecular Docking and In Vivo Toxicity Assessment in Zebrafish
Mapping Molecular Networks within Clitoria ternatea Linn. against LPS-Induced Neuroinflammation in Microglial Cells, with Molecular Docking and In Vivo Toxicity Assessment in Zebrafish. Nurul Farah Adni Mat Zian, et al. Pharmaceuticals (Basel). 2022 Apr;15(4):467. PMC9032563, F1

NO in pathophysiological conditions. NO-mediated activation of cGMP, PKG, and VASP can cause platelet inhibition, whereas NO-mediated induction of pro-apoptotic proteins (PARP, AIF, cytochrome C, and cleaved caspase-3) can induce cell death. Furthermore, NO-mediated activation of cGMP, PKG, Rho A, and Rho kinase can alter smooth muscle relaxation, whereas inhibition of NAD, NADPH, and GSH by NO increases cell death. Moreover, lipid peroxidation caused by NO leads to oxidative stress or damage, and S-nitrosylation induced by NO may lead to neurotoxicity or neurodegeneration. In addition, NO-mediated induction of PKG and calcium signaling leads to excitotoxicity and contraction effects. NO is also involved in neutrophil infiltration and endothelial dysfunction through effects on mitochondrial respiration, NK cell toxicity, and activation of the GAPDH-PARP pathway and its functions [].

Possible Homo sapiens genes, matched automatically to the figure's text: VASP, RHOA, RHO
